EC 3.1.4.4: phospholipase D (BRENDA) (part 7 of 23)

Substrates and products (continued):
- phosphatidylcholine + L-serine -> phosphatidylserine + choline (for L- and D-serine a stereoselectivity of PLD is observed, preference of acceptor alcohols in transphosphatidylation of phosphatidylcholine: ethanolamine higher than glycerol higher than L-serine); Papaver somniferum, Brassica oleracea var. capitata [Dippe 2009a]
- phosphatidylcholine + L-serine -> phosphatidylserine + choline (phosphatidylcholine transphosphatidylation); Streptomyces racemochromogenes [Chen 2013]
- phosphatidylcholine + L-serine -> phosphatidylserine + choline (preference of acceptor alcohols in transphosphatidylation of phosphatidylcholine: ethanolamine higher than glycerol higher than L-Ser); Brassica oleracea var. capitata [Dippe 2009a]
- phosphatidylcholine + L-sorbose -> phosphatidylsorbose + choline; Streptomyces antibioticus [Shimbo 1993]
- phosphatidylcholine + methanol -> phosphatidylmethanol + choline; Arachis hypogaea, Saccharomyces cerevisiae [Tzur 1972, Ella 1995]
- phosphatidylcholine + myo-inositol -> phosphatidylinositol + choline (the wild-type enzyme is capable of synthesizing phosphatidylinositol by transphosphatidylation. Increase in phosphatidylinositol yield is possible by providing excess of solvated myo-inositol, which is achievable at high temperatures due to its highly temperature-dependent solubility, especially by enzyme variants with increased thermostability, e.g. mutant W187D/Y191Y/Y385R); Streptomyces antibioticus [Damnjanovic 2014]
- phosphatidylcholine + N,N,N-triethyl-N-2-hydroxyethylammonium bromide -> choline + ? (a synthetic phosphatidyl acceptor in transphosphatidylation reaction); Actinomadura sp. [Oda 2009]
- phosphatidylcholine + pentanol -> phosphatidylpentanol + choline; Saccharomyces cerevisiae [Ella 1995]
- phosphatidylcholine + propanol -> phosphatidylpropanol + choline; Saccharomyces cerevisiae [Ella 1995]
- phosphatidylcholine + triethyleneglycol -> phosphatidyltriethyleneglycol + choline; Streptomyces antibioticus [Shimbo 1993]
- phosphatidylcholine + triethyleneglycol monomethyl ester -> triethyleneglycol trimethyl phosphatidic acid + choline; Streptomyces antibioticus [Shimbo 1993]
- phosphatidylethanolamine + H2O -> 1,2-diacylglycerophosphate + ethanolamine; Brassica oleracea, Actinomadura sp., Rattus norvegicus, Streptomyces hachijoensis, Sus scrofa, Streptomyces cinnamoneus, Streptomyces lydicus, Brassica napus [Yang 1969, Kokusho 1987, Taki 1981, Taki 1979, Okawa 1974, Brown 1995, Ogino 1999, Shimbo 1990, Novotna 1999, Singh 2005]
- phosphatidylethanolamine + H2O -> ethanolamine + phosphatidate; Saccharomyces cerevisiae, Helianthus annuus, Streptomyces sp., Brassica juncea var. juncea [Tang 2002, Moreno-Perez 2010, Li 2018, Khatoon 2015]
- phosphatidylethanolamine + H2O -> ethanolamine + phosphatidic acid; Brassica oleracea [Dippe 2009b]
- phosphatidylethanolamine + H2O -> phosphatidate + ethanolamine (the order of substrates in the rates of hydrolysis is: phosphatidylcholine higher than phosphatidylglycerol equal to phosphatidylethanolamine higher than phosphatidylinositol higher than phosphatidylserine); Brassica oleracea var. capitata [Dippe 2009a]
- phosphatidylethanolamine + H2O -> phosphatidate + ethanolamine (the order of substrates in the rates of hydrolysis is: phosphatidylethanolamine higher than phosphatidylcholine higher than phosphatidylglycerol higher than phosphatidylinositol); Papaver somniferum [Dippe 2009a]
- phosphatidylethanolamine + H2O -> phosphatidate + ethanolamine (the order of substrates in the rates of hydrolysis is: phosphatidylethanolamine higher than phosphatidylcholine higher than phosphatidylglycerol higher than phosphatidylinositol higher than phosphatidylserine); Brassica oleracea var. capitata [Dippe 2009a]
- phosphatidylethanolamine + H2O -> phosphatidate + ethanolamine (the order of substrates in the rates of hydrolysis is: phosphatidylethanolamine higher than phosphatidylglycerol higher than phosphatidylcholine higher than phosphatidylserine higher than phosphatidylinositol); Papaver somniferum [Dippe 2009a]
- phosphatidylethanolamine + H2O <=> 1,2-diacylglycerophosphate + ethanolamine; Streptomyces antibioticus [Shimbo 1993]
- phosphatidylglycerol + H2O -> ?; Arabidopsis thaliana [Zien 2001]
- phosphatidylglycerol + H2O -> glycerol + 1,2-diacylglycerophosphate (ratio in rates of hydrolysis phosphatidylcholine:phosphatidylglycerol:phosphatidylserine:phosphatidylinositol is 1:0.5:0.3:0.1, isoenzyme PLD-A); Papaver somniferum [Oblozinsky 2005]
- phosphatidylglycerol + H2O -> glycerol + 1,2-diacylglycerophosphate (ratio in rates of hydrolysis phosphatidylcholine:phosphatidylglycerol:phosphatidylserine:phosphatidylinositol is 1:0.5:0.3:0.1, isoenzyme PLD-B); Papaver somniferum [Oblozinsky 2005]
- phosphatidylglycerol + H2O -> glycerol + diacylglycerophosphate; Brassica oleracea, Arabidopsis sp. [Yang 1969, Pappan 1999]
- phosphatidylglycerol + H2O -> glycerol + phosphatidate; Helianthus annuus, Streptomyces sp., Brassica juncea var. juncea [Moreno-Perez 2010, Li 2018, Khatoon 2015]
- phosphatidylglycerol + H2O -> glycerol + phosphatidic acid; Brassica oleracea [Dippe 2009b]
- phosphatidylglycerol + H2O -> phosphatidate + glycerol (enzyme shows the highest activity toward phosphatidylcholine and the lowest toward phosphatidylserine); Arabidopsis thaliana [Hong 2008a]
- phosphatidylglycerol + H2O -> phosphatidate + glycerol (the order of substrates in the rates of hydrolysis is: phosphatidylcholine higher than phosphatidylglycerol equal to phosphatidylethanolamine higher than phosphatidylinositol higher than phosphatidylserine); Brassica oleracea var. capitata [Dippe 2009a]
- phosphatidylglycerol + H2O -> phosphatidate + glycerol (the order of substrates in the rates of hydrolysis is: phosphatidylethanolamine higher than phosphatidylcholine higher than phosphatidylglycerol higher than phosphatidylinositol); Papaver somniferum [Dippe 2009a]
- phosphatidylglycerol + H2O -> phosphatidate + glycerol (the order of substrates in the rates of hydrolysis is: phosphatidylethanolamine higher than phosphatidylglycerol equal to phosphatidylcholine higher than phosphatidylinositol higher than phosphatidylserine); Brassica oleracea var. capitata [Dippe 2009a]
- phosphatidylglycerol + H2O -> phosphatidate + glycerol (the order of substrates in the rates of hydrolysis is: phosphatidylethanolamine higher than phosphatidylglycerol higher than phosphatidylcholine higher than phosphatidylserine higher than phosphatidylinositol); Papaver somniferum [Dippe 2009a]
- phosphatidylinositol + H2O -> 1,2-diacylglycerophosphate + inositol; Arabidopsis sp., Catharanthus roseus, Sus scrofa [Pappan 1999, Okamura 1994]
- phosphatidylinositol + H2O -> 1,2-diacylglycerophosphate + inositol (ratio in rates of hydrolysis phosphatidylcholine:phosphatidylglycerol:phosphatidylserine:phosphatidylinositol is 1:0.5:0.3:0.1, isoenzyme PLD-A); Papaver somniferum [Oblozinsky 2005]
- phosphatidylinositol + H2O -> 1,2-diacylglycerophosphate + inositol (ratio in rates of hydrolysis phosphatidylcholine:phosphatidylglycerol:phosphatidylserine:phosphatidylinositol is 1:0.5:0.3:0.1, isoenzyme PLD-B); Papaver somniferum [Oblozinsky 2005]
- phosphatidylinositol + H2O -> phosphatidate + inositol (the order of substrates in the rates of hydrolysis is: phosphatidylcholine higher than phosphatidylglycerol equal to phosphatidylethanolamine higher than phosphatidylinositol higher than phosphatidylserine); Brassica oleracea var. capitata [Dippe 2009a]
- phosphatidylinositol + H2O -> phosphatidate + inositol (the order of substrates in the rates of hydrolysis is: phosphatidylethanolamine higher than phosphatidylcholine higher than phosphatidylglycerol higher than phosphatidylinositol); Papaver somniferum [Dippe 2009a]
- phosphatidylinositol + H2O -> phosphatidate + inositol (the order of substrates in the rates of hydrolysis is: phosphatidylethanolamine higher than phosphatidylcholine higher than phosphatidylglycerol higher than phosphatidylinositol higher than phosphatidylserine); Brassica oleracea var. capitata [Dippe 2009a]
- phosphatidylinositol + H2O -> phosphatidate + inositol (the order of substrates in the rates of hydrolysis is: phosphatidylethanolamine higher than phosphatidylglycerol higher than phosphatidylcholine higher than phosphatidylserine higher than phosphatidylinositol); Papaver somniferum [Dippe 2009a]
- phosphatidylserine + H2O -> 1,2-diacylglycerophosphate + serine; Brassica oleracea, Streptomyces chromofuscus, Streptomyces hachijoensis, Streptomyces cinnamoneus [Yang 1969, Imamura 1979, Okawa 1974, Ogino 1999]
- phosphatidylserine + H2O -> L-serine + phosphatidate; Saccharomyces cerevisiae [Tang 2002]
- phosphatidylserine + H2O -> L-serine + phosphatidate (ratio in rates of hydrolysis phosphatidylcholine:phosphatidylglycerol:phosphatidylserine:phosphatidylinositol is 1:0.5:0.3:0.1, isoenzyme PLD-A); Papaver somniferum [Oblozinsky 2005]
- phosphatidylserine + H2O -> L-serine + phosphatidate (ratio in rates of hydrolysis phosphatidylcholine:phosphatidylglycerol:phosphatidylserine:phosphatidylinositol is 1:0.5:0.3:0.1, isoenzyme PLD-B); Papaver somniferum [Oblozinsky 2005]
- phosphatidylserine + H2O -> phosphatidate + serine (enzyme shows the highest activity toward phosphatidylcholine and the lowest toward phosphatidylserine); Arabidopsis thaliana [Hong 2008a]
- phosphatidylserine + H2O -> phosphatidate + serine (the order of substrates in the rates of hydrolysis is: phosphatidylcholine higher than phosphatidylglycerol equal to phosphatidylethanolamine higher than phosphatidylinositol higher than phosphatidylserine); Brassica oleracea var. capitata [Dippe 2009a]
- phosphatidylserine + H2O -> phosphatidate + serine (the order of substrates in the rates of hydrolysis is: phosphatidylethanolamine higher than phosphatidylcholine higher than phosphatidylglycerol higher than phosphatidylinositol higher than phosphatidylserine); Brassica oleracea var. capitata [Dippe 2009a]
- phosphatidylserine + H2O -> phosphatidate + serine (the order of substrates in the rates of hydrolysis is: phosphatidylethanolamine higher than phosphatidylglycerol higher than phosphatidylcholine higher than phosphatidylserine higher than phosphatidylinositol); Papaver somniferum [Dippe 2009a]
- phospholipid + H2O -> phosphatidic acid + alcohol; Streptomyces antibioticus [Masayama 2008, Masayama 2009]
- sphingomyelin + H2O -> N-acylsphingosylphosphate + choline; Streptomyces chromofuscus, Streptomyces hachijoensis, Oryza sativa, Streptomyces antibioticus, Loxosceles intermedia [Imamura 1979, Okawa 1974, Ueki 1995, Shimbo 1993, Appel 2008]

Metals and ions:
- no ativation of recombinant PLD1 in presemce of Zn2+ (0-50 mM) or Mg2+ (0-100 mM); Papaver somniferum [Lerchner 2005]
- no ativation of recombinant PLD2 in presemce of Zn2+ (0-50 mM) or Mg2+ (0-100 mM); Papaver somniferum [Lerchner 2005]
- no requirement for Ca2+; Tetrahymena pyriformis [Wang 2001a]
- no requirement for Ca2+ or other divalent cation; Arabidopsis thaliana [Qin 2002]
- stimulation by divalent cation depends on the substrate; Pseudomonas aeruginosa [Spencer 2015]
- Al3+ (activation of transphosphatidylation); Streptomyces cinnamoneus [Ogino 1999]
- Al3+ (stimulates in the absence of Triton X-100); Actinomadura sp. [Kokusho 1987]
- Ba2+ (5 mM, 118% of initial activity); Streptomyces mobaraensis [Zhou 2018]
- Ba2+ (marked stimulation); Rattus norvegicus [Ueda 2001]
- Ca2+; Actinomadura sp., Rattus norvegicus, Brassica oleracea, Streptomyces chromofuscus, Zea mays, Oryza sativa, Streptomyces sp., Papaver somniferum, Brassica oleracea var. capitata, Homo sapiens, Mus musculus [Kokusho 1987, Taki 1981, Allgyer 1979, Imamura 1979, Ueki 1995, Pappan 1999, Min 1998, Dippe 2008, Lee 2009a, Dippe 2009a, Vorland 2008b, Rappley 2009, Hamdi 2008, Sun 2008]
- Ca2+ (10 mM, 255% of initial activity); Acinetobacter radioresistens [Mao 2017]
- Ca2+ (10 mM, up to 30-fold activation); Rattus norvegicus [Ueda 2001]
- Ca2+ (20-100 mM required for maximal activity in plants); Brassica oleracea, Citrus sinensis, Vigna radiata, Arachis hypogaea, Glycine max, Zea mays, Arabidopsis sp., Ricinus communis, Oryza sativa, Spuriopimpinella brachycarpa, Vigna unguiculata, Nicotiana tabacum, Brassica napus [Yang 1969, Witt 1987, Herman 1980, Heller 1974, Tzur 1972, Abousalham 1995, Abousalham 1993, Pappan 1999, Novotna 1999]
- Ca2+ (5 mM, 134% of initial activity); Streptomyces mobaraensis [Zhou 2018]
- Ca2+ (50% activation at 2.3 mM); Rattus norvegicus [Wang 2006]
- Ca2+ (Ca2+ dependent and independent enzymes); Saccharomyces cerevisiae [Pappan 1999]
- Ca2+ (about 40% stimulation in presence of at least 2 mM); Brassica juncea [Khatoon 2007]
- Ca2+ (absolute requirement for catalysis and for enzyme location at water-lipid interface, activation probably via Ca2+-substrate complex); Streptomyces chromofuscus [El Kirat 2002]
- Ca2+ (absolute requirement, optimal at 40 mM); Brassica oleracea var. capitata [Virto 2000]
- Ca2+ (absolutely dependent on, no activity without Ca2+); Brassica oleracea [Tanaka 2013]
- Ca2+ (absolutely required, best at 2 mM, cannot be substituted by other metal ions, overview); Streptomyces tendae [Mander 2009]
- Ca2+ (activity is Ca2+-dependent); Brassica oleracea [Kuppe 2008]
- Ca2+ (dependent on); Streptomyces chromofuscus, Arabidopsis thaliana, Streptomyces racemochromogenes [Buxmann 2010a, Buxmann 2010b, Hong 2009a, Chen 2013]
- Ca2+ (enhances microsomal PLD activity at 0.001-0.04 mM levels); Fragaria x ananassa [Yuan 2005]
- Ca2+ (enzyme activity is Ca2+-dependent); Streptomyces olivochromogenes [Simkhada 2009b]
- Ca2+ (inhibitory at 5 mM and 10 mM, substrate dioleoylphosphatidylethanolamine. Presence of Ca2+ is required for substrate dioleoylphosphatidylcholine); Pseudomonas aeruginosa [Spencer 2015]
- Ca2+ (inhibits the PLD37/18-catalyzed hydrolysis of dibutyroylphosphatidylcholine at basic pH values, but activates the enzyme more than twofold at pH 5.5. Addition of Ca2+ at pH 8.0 increases the transphosphatidylation activity 2.5- and 3.5fold with 5 and 20 mM Ca2+, respectively. At pH 9.0, Ca2+ inhibits both phosphohydrolase and transferase activities with much less inhibition to the latter); Streptomyces chromofuscus [Yang 2004]
- Ca2+ (interacts with the SDS contained in the mixed micelles thus leading to an aggregated form of the substrate which is more easily hydrolyzed by PLDalpha); Helianthus annuus [Abdelkafi 2011]
- Ca2+ (interacts with the catalytic regions of the enzyme. PLDbetacat (PLD with a deleted regulatory C2 domain) exhibits Ca2+-dependent activity, is much less active and requires a higher level of Ca2+ than the full-length enzyme PLDbeta. The interaction of Ca2+ with PLDbetacat (PLD with a deleted regulatory C2 domain) increases the affinity of the protein for the activator phosphatidylinositol 4,5-bisphosphate. Ca2+ binding to the C2 domain stimulates phosphatidylcholine binding but inhibits phosphatidylinositol 4,5-bisphosphate); Arabidopsis thaliana [Pappan 2004]
- Ca2+ (maximal activity at 70 mM Ca2+ concentration. However, Ca2+ is not mandatory for enzymatic activity); Allium sativum [Khatoon 2008]
- Ca2+ (maximum activity above 60 mM); Brassica juncea var. juncea [Khatoon 2015]
- Ca2+ (maximum activity at 15 mM CaCl2); Vitis vinifera [Wan 2008]
- Ca2+ (micromolar levels for maximal activity); Mus musculus, Homo sapiens, Sus scrofa, Bos taurus [Pappan 1999, Okamura 1994, Salvador 1998]
- Ca2+ (not required for activity); Rattus norvegicus, Homo sapiens [Taki 1979, Vinggaard 1995]
- Ca2+ (optimal at 30 mM); Daucus carota [Sharma 2001]
- Ca2+ (potentiates the activating effect of thrombin but Ca2+ alone does not activate PLD); Homo sapiens [Vorland 2008a]
- Ca2+ (presence of Ca2+ enhances 1.6fold hydrolytic activiy and 6fold transphosphatidylation); Shewanella sp. [Tsuruta 2007]
- Ca2+ (recombinant C2 domain shows micromolar affinity towards Ca2+ with a maximum of 2 high affinity binding sites, unique calcium binding pockets with high electro-negativity); Solanum lycopersicum [Tiwari 2011]
- Ca2+ (recombinant PLDalpha, dependent on); Helianthus annuus [Moreno-Perez 2010]
- Ca2+ (recombinant activity strongly increases in presence of Ca2+ in millimolar range); Papaver somniferum [Lerchner 2005]
- Ca2+ (regulates activity); Pseudomonas aeruginosa [Wilderman 2001]
- Ca2+ (required); Arabidopsis thaliana, Streptomyces racemochromogenes [Qin 2006, Nakazawa 2010]
- Ca2+ (required, highest activity in presence of micromolar concentrations); Arabidopsis thaliana [Qin 2006]
- Ca2+ (required, leads to aggregation, fusion and precipitation of phospholipid vesicles due to complexes with negatively charged reaction product); Streptomyces sp. [Ichikawa 2004]
- Ca2+ (required, optimal at 0.1 mM, inhibitory above 1 mM); Arabidopsis thaliana [Wang 2001b]
- Ca2+ (slight stimulation); Streptomyces hachijoensis [Okawa 1974]
- Ca2+ (stimulates); Brassica oleracea [Dippe 2009b]
- Ca2+ (stimulates only transphosphatidylation); Streptomyces cinnamoneus [Ogino 1999]
- Ca2+ (the C2 domain binds phosphatidylglycerol in a Ca2+-independent manner while phosphatidic acid and phosphatidylserine binding are enhanced in the presence of Ca2+); Arabidopsis thaliana [Rahier 2016]
- Ca2+ (the enzyme is activated by Ca2+, in absence of Ca2+ it exhibits 70% of maximal activity); Brassica oleracea [Tanaka 2013]
- Cd2+ (slight stimulation); Streptomyces hachijoensis [Okawa 1974]
- Co2+ (5 mM, 118% of initial activity); Streptomyces mobaraensis [Zhou 2018]
- Co2+ (marked stimulation); Rattus norvegicus [Ueda 2001]
- Co2+ (slight stimulation); Streptomyces hachijoensis [Okawa 1974]
- Co2+ (stimulation of enzyme activity and synthesis of COX-2 protein in time- and dose-dependent manner. Elevated expression of isoforms PLD1 and PLD2 increases hypoxia-induced COX-2 expression and prostaglandin E2 production. PLD1 enhances COX-2 expression by Co2+ via reactive oxygen species, p38 MAK kinase, PKC-delta, and PKA, but not ERK, whereas PLD2 enhances Co2+-induced COX-2 expression via reactive oxygen species and p38 MAP kinase, but not PKC-delta, PKA and ERK); Homo sapiens [Ahn 2006]
- CoSO4 (2 mM, 106% of initial activity); Streptomyces sp. [Simkhada 2007]
- EDTA (2 mM, 139% of initial activity); Streptomyces sp. [Simkhada 2007]
- Fe2+ (stimulates in the absence of Triton X-100); Actinomadura sp. [Kokusho 1987]
- Fe3+ (stimulates in the absence of Triton X-100); Actinomadura sp. [Kokusho 1987]
- K+ (10 mM, 153% of initial activity); Acinetobacter radioresistens [Mao 2017]
- Mg2+; Bos taurus, Homo sapiens, Mus musculus [Salvador 1998, Rappley 2009, Hamdi 2008, Sun 2008]
- Mg2+ (10 mM, 1.6fold increase in activity, substrate dioleoylphosphatidylethanolamine. Presence of Mg2+ is required for substrate dioleoylphosphatidylcholine); Pseudomonas aeruginosa [Spencer 2015]
- Mg2+ (50% activation at 2.3 mM); Rattus norvegicus [Wang 2006]
- Mg2+ (marked stimulation); Rattus norvegicus [Ueda 2001]
- Mg2+ (slight stimulation); Streptomyces hachijoensis [Okawa 1974]
- Mg2+ (stimulates in the absence of Triton X-100); Streptomyces chromofuscus [Imamura 1979]
- Mn2+ (marked stimulation); Rattus norvegicus [Ueda 2001]
- Mn2+ (slight stimulation); Streptomyces hachijoensis [Okawa 1974]
- Mn2+ (stimulates in the absence of Triton X-100); Actinomadura sp. [Kokusho 1987]
- Mn2+ (substrate specific); Streptomyces cinnamoneus [Ogino 1999]
- MnSO4 (2 mM, 116% of initial activity); Streptomyces sp. [Simkhada 2007]
- Na+ (10 mM, 142% of initial activity); Acinetobacter radioresistens [Mao 2017]

References:
[Yang 1969] Yang, S.F. Phospholipase D from savoy cabbage (1969), Methods Enzymol., 14, 208-210.
[Witt 1987] Witt, W.; Yelenosky, G.; Mayer, R.T. Purification of phospholipase D from citrus callus tissue (1987), Arch. Biochem. Biophys., 259, 164-170.
[Kokusho 1987] Kokusho, Y.; Kato, S.; Machida, H.; Iwasaki, S. Purification and properties of phospholipase D from Actinomadura sp.strain no.362 (1987), Agric. Biol. Chem., 51, 2515-2524.
[Taki 1981] Taki, T.; Kanfer, J.N. Phospholipase D from rat brain (1981), Methods Enzymol., 71, 746-750.
[Herman 1980] Herman, E.M.; Chrispeels, M.J. Characteristics and subcellular localization of phosphoplipase D and phosphatidic acid phosphatase in mung bean cotyledons (1980), Plant Physiol., 66, 1001-1007.
[Allgyer 1979] Allgyer, T.T.; Wells, M.A. Phospholipase D from savoy cabbage: purification and preliminary kinetic characterization (1979), Biochemistry, 18, 5348-5353.
[Taki 1979] Taki, T.; Kanfer, J.N. Partial purification and properties of a rat brain phospholipase (1979), J. Biol. Chem., 254, 9761-9765.
[Imamura 1979] Imamura, S.; Horiuti, Y. Purification of Streptomyces chromofuscus phospholipase D by hydrophobic affinity chromatography on palmitoyl cellulose (1979), J. Biochem., 85, 79-95.
[Okawa 1974] Okawa, Y.; Yamaguchi, T. Studies on phospholipases from Streptomyces (1974), J. Biochem., 78, 363-372.
[Heller 1974] Heller, M.; Mozes, N.; Peri, I.; Maes, E. Phospholipase D from peanut seeds. Final purification and some properties of the enzyme (1974), Biochim. Biophys. Acta, 369, 397-410.
[Tzur 1972] Tzur, R.; Shapiro, B. Purification of phospholipase D from peanuts (1972), Biochim. Biophys. Acta, 280, 290-296.
[Vinggaard 1995] Vinggaard, A.M.; Hansen, H.S. Characterization and partial purification of phospholipase D from human placenta (1995), Biochim. Biophys. Acta, 1258, 169-176.
[Abousalham 1995] Abousalham, A.; Teissere, M.; Gardies, A.M.; Verger, R.; Noat, G. Phospholipase D from soybean (Glycine max L.) suspension-cultured cells: purification, structural and enzymatic properties (1995), Plant Cell Physiol., 36, 989-996.
[Abousalham 1993] Abousalham, A.; Riviere, M.; Teissere, M.; Verger, R. Improved purification and biochemical characterization of phospholipase D from cabbage (1993), Biochim. Biophys. Acta, 1158, 1-7.
[Ueki 1995] Ueki, J.; Morioka, S.; Komari, T.; Kumashiro, T. Purification and characterization of phospholipase D (PLD) from rice (Oryza sativa L.) and cloning of cDNA for PLD from rice and maize (Zea mays L.) (1995), Plant Cell Physiol., 36, 903-914.
[Pappan 1999] Pappan, K.; Wang, X. Molecular and biochemical properties and physiological roles of plant phospholipase D (1999), Biochim. Biophys. Acta, 1439, 151-166.
[Min 1998] Min, D.S.; Park, S.K.; Exton, J.H. Characterization of a rat brain phospholipase D isozyme (1998), J. Biol. Chem., 273, 7044-7051.
[Brown 1995] Brown, H.A.; Gutowski, S.; Kahn, R.A.; Sternweis, P.C. Partial purification and characterization of Arf-sensitive phospholipase D from porcine brain (1995), J. Biol. Chem., 270, 14935-14943.
[Okamura 1994] Okamura, S.; Yamashita, S. Purification and characterization of phosphatidylcholine phospholipase D from pig lung (1994), J. Biol. Chem., 269, 31207-31213.
[Ella 1995] Ella, K.M.; Dolan, J.W.; Meier, K.E. Characterization of a regulated form of phospholipase D in the yeast Saccharomyces cerevisiae (1995), Biochem. J., 307, 799-805.
[Salvador 1998] Salvador, G.A.; Giusto, N.M. Characterization of phospholipase D activity in bovine photoreceptor membranes (1998), Lipids, 33, 853-860.
[Ogino 1999] Ogino, C.; Negi, Y.; Matsumiya, T.; Nakaoka, K.; Kondo, A.; Kuroda, S.; Tokuyama, S.; Kikkawa, U.; Yamane, T.; Fukuda, H. Purification, characterization, and sequence determination of phospholipase D secreted by Streptoverticillium cinnamoneum (1999), J. Biochem., 125, 263-269.
[Shimbo 1993] Shimbo, K.; Iwasaki,Y.; Yamane, T.; Ina,K. Purification and properties of phospholipase D from Streptomyces antibioticus (1993), Biosci. Biotechnol. Biochem., 57, 1946-1948.
[Shimbo 1990] Shimbo, K.; Yano, H.; Miyamoto, Y. Purification and properties of phospholipase D from Streptomyces lydicus (1990), Agric. Biol. Chem., 54, 1189-1193.
[Novotna 1999] Novotna, Z.; Kas, J.; Daussant, J.; Sajdok, J.; Valentova, O. Purification and characterisation of rape seed phospholipase D (1999), Plant Physiol. Biochem., 37, 531-537.
[Zien 2001] Zien, C.A.; Wang, C.; Wang, X.; Welti, R. In vivo substrates and the contribution of the common phospholipase D, PLDa, to wound-induced metabolism of lipids in Arabidopsis (2001), Biochim. Biophys. Acta, 1530, 236-248.
[Ueda 2001] Ueda, N.; Liu, Q.; Yamanaka, K. Marked activation of the N-acylphosphatidylethanolamine-hydrolyzing phosphodiesterase by divalent cations (2001), Biochim. Biophys. Acta, 1532, 121-127.
[Virto 2000] Virto, C.; Svensson, I.; Adlercreutz, P. Hydrolytic and transphosphatidylation activities of phospholipase D from Savoy cabbage towards lysophosphatidylcholine (2000), Chem. Phys. Lipids, 106, 41-51.
[Tang 2002] Tang, X.; Waksman, M.; Ely, Y.; Liscovitch, M. Characterization and regulation of yeast Ca2+-dependent phosphatidylethanolamine-phospholipase D activity (2002), Eur. J. Biochem., 269, 3821-3830.
[El Kirat 2002] El Kirat, K.; Besson, F.; Prigent, A.F.; Chauvet, J.P.; Roux, B. Role of calcium and membrane organization on phospholipase D localization and activity. Competition between a soluble and an insoluble substrate (2002), J. Biol. Chem., 277, 21231-21236.
[Wang 2001a] Wang, S.; Banno, Y.; Nakashima, S.; Nozawa, Y. Enzymatic characterization of phospholipase D of protozoan Tetrahymena cells (2001), J. Eukaryot. Microbiol., 48, 194-201.
[Ichikawa 2004] Ichikawa, S.; Walde, P. Phospholipase D-mediated aggregation, fusion, and precipitation of phospholipid vesicles (2004), Langmuir, 20, 941-949.
[Wang 2001b] Wang, C.; Wang, X. A novel phospholipase D of Arabidopsis that is activated by oleic acid and associated with the plasma membrane (2001), Plant Physiol., 127, 1102-1112.
[Qin 2002] Qin, C.; Wang, X. The Arabidopsis phospholipase D family. Characterization of a calcium-independent and phosphatidylcholine-selective PLD zeta 1 with distinct regulatory domains (2002), Plant Physiol., 128, 1057-1068.
[Sharma 2001] Sharma, S.; Gupta, M.N. Purification of phospholipase D from Dacus carota by three-phase partitioning and its characterization (2001), Protein Expr. Purif., 21, 310-316.
[Wilderman 2001] Wilderman, P.J.; Vasil, A.I.; Johnson, Z.; Vasil, M.L. Genetic and biochemical analyses of a eukaryotic-like phospholipase D of Pseudomonas aeruginosa suggest horizontal acquisition and a role for persistence in a chronic pulmonary infection model (2001), Mol. Microbiol., 39, 291-303.
[Yang 2004] Yang, H.; Roberts, M.F. Expression and characterization of a heterodimer of Streptomyces chromofuscus phospholipase D (2004), Biochim. Biophys. Acta, 1703, 43-51.
[Lerchner 2005] Lerchner, A.; Mansfeld, J.; Schaeffner, I.; Schoeps, R.; Beer, H.K.; Ulbrich-Hofmann, R. Two highly homologous phospholipase D isoenzymes from Papaver somniferum L. with different transphosphatidylation potential (2005), Biochim. Biophys. Acta, 1737, 94-101.
[Oblozinsky 2005] Oblozinsky, M.; Ulbrich-Hofmann, R.; Bezakova, L. Head group specificity of phospholipase D isoenzymes from poppy seedlings (Papaver somniferum L.) (2005), Biotechnol. Lett., 27, 181-185.
[Ahn 2006] Ahn, B.H.; Min, G.; Bae, Y.S.; Min do, S. Phospholipase D is activated and phosphorylated by casein kinase-II in human U87 astroglioma cells (2006), Exp. Mol. Med., 38, 55-62.
[Pappan 2004] Pappan, K.; Zheng, L.; Krishnamoorthi, R.; Wang, X. Evidence for and characterization of Ca2+ binding to the catalytic region of Arabidopsis thaliana phospholipase Dbeta (2004), J. Biol. Chem., 279, 47833-47839.
[Singh 2005] Singh, A.T.K.; Frohman, M.A.; Stern, P.H. Parathyroid hormone stimulates phosphatidylethanolamine hydrolysis by phospholipase D in osteoblastic cells (2005), Lipids, 40, 1135-1140.
[Yuan 2005] Yuan, H.; Chen, L.; Paliyath, G.; Sullivan, A.; Murr, D.P. Characterization of microsomal and mitochondrial phospholipase D activities and cloning of a phospholipase D alpha cDNA from strawberry fruits (2005), Plant Physiol. Biochem., 43, 535-547.
[Simkhada 2007] Simkhada, J.R.; Cho, S.S.; Lee, H.J.; Yoo, J.C. Purification and biochemical properties of phospholipase D (PLD57) produced by Streptomyces sp. CS-57 (2007), Arch. Pharm. Res., 30, 1302-1308.
[Qin 2006] Qin, C.; Li, M.; Qin, W.; Bahn, S.C.; Wang, C.; Wang, X. Expression and characterization of Arabidopsis phospholipase Dgamma 2 (2006), Biochim. Biophys. Acta, 1761, 1450-1458.
[Appel 2008] Appel, M.H.; da Silveira, R.B.; Chaim, O.M.; Paludo, K.S.; Silva, D.T.; Chaves, D.M.; da Silva, P.H.; Mangili, O.C.; Senff-Ribeiro, A.; Gremski, W.; Nader, H.B.; Veiga, S.S. Identification, cloning and functional characterization of a novel dermonecrotic toxin (phospholipase D) from brown spider (Loxosceles intermedia) venom (2008), Biochim. Biophys. Acta, 1780, 167-178.
[Tsuruta 2007] Tsuruta, H.; Hayashi, R.; Ohkawa, H.; Ohkatsu, N.; Morimoto, M.; Nishimoto, K.; Santou, S.; Aizono, Y. Characterisitics and gene cloning of phospholipase D of the psychrophile, Shewanella sp. (2007), Biosci. Biotechnol. Biochem., 71, 2534-2542.
[Khatoon 2007] Khatoon, H.; Talat, S.; Younus, H. Identification and partial characterization of a highly active and stable phospholipase D from Brassica juncea seeds (2007), Int. J. Biol. Macromol., 40, 232-236.
[Wang 2006] Wang, J.; Okamoto, Y.; Morishita, J.; Tsuboi, K.; Miyatake, A.; Ueda, N. Functional analysis of the purified anandamide-generating phospholipase D as a member of the metallo-beta-lactamase family (2006), J. Biol. Chem., 281, 12325-12335.
[Simkhada 2009b] Simkhada, J.R.; Lee, H.J.; Jang, S.Y.; Cho, S.S.; Park, E.J.; Sohng, J.K.; Yoo, J.C. A novel alkalo- and thermostable phospholipase D from Streptomyces olivochromogenes (2009), Biotechnol. Lett., 31, 429-435.
[Dippe 2008] Dippe, M.; Mrestani-Klaus, C.; Schierhorn, A.; Ulbrich-Hofmann, R. Phospholipase D-catalyzed synthesis of new phospholipids with polar head groups (2008), Chem. Phys. Lipids, 152, 71-77.
[Kuppe 2008] Kuppe, K.; Kerth, A.; Blume, A.; Ulbrich-Hofmann, R. Calcium-induced membrane microdomains trigger plant phospholipase D activity (2008), ChemBioChem, 9, 2853-2859.
[Masayama 2008] Masayama, A.; Takahashi, T.; Tsukada, K.; Nishikawa, S.; Takahashi, R.; Adachi, M.; Koga, K.; Suzuki, A.; Yamane, T.; Nakano, H.; Iwasaki, Y. Streptomyces phospholipase D mutants with altered substrate specificity capable of phosphatidylinositol synthesis (2008), ChemBioChem, 9, 974-981.
[Khatoon 2008] Khatoon, H.; Talat, S.; Younus, H. Phospholipase D from Allium sativum bulbs: A highly active and thermal stable enzyme (2008), Int. J. Biol. Macromol., 42, 380-385.
[Lee 2009a] Lee, J.S.; Bat-Ochir, M.; Demirev, A.V.; Nam, D.H. Molecular cloning of the phospholipase D gene from Streptomyces sp. YU100 and its expression in Escherichia coli (2009), J. Microbiol., 47, 116-122.
[Dippe 2009a] Dippe, M.; Ulbrich-Hofmann, R. Substrate specificity in phospholipid transformations by plant phospholipase D isoenzymes (2009), Phytochemistry, 70, 361-365.
[Hong 2008a] Hong, Y.; Pan, X.; Welti, R.; Wang, X. Phospholipase Dalpha3 is involved in the hyperosmotic response in Arabidopsis (2008), Plant Cell, 20, 803-816.
[Wan 2008] Wan, S.B.; Tian, L.; Tian, R.R.; Pan, Q.H.; Zhan, J.C.; Wen, P.F.; Chen, J.Y.; Zhang, P.; Wang, W.; Huang, W.D. Involvement of phospholipase D in the low temperature acclimation-induced thermotolerance in grape berry (2008), Plant Physiol. Biochem., 47, 504-510.
[Vorland 2008a] Vorland, M.; Holmsen, H. Phospholipase D in human platelets: presence of isoenzymes and participation of autocrine stimulation during thrombin activation (2008), Platelets, 19, 211-224.
[Vorland 2008b] Vorland, M.; Holmsen, H. Phospholipase D activity in human platelets is inhibited by protein kinase A, involving inhibition of phospholipase D1 translocation (2008), Platelets, 19, 300-307.
[Masayama 2009] Masayama, A.; Tsukada, K.; Ikeda, C.; Nakano, H.; Iwasaki, Y. Isolation of phospholipase D mutants having phosphatidylinositol-synthesizing activity with positional specificity on myo-inositol (2009), ChemBioChem, 10, 559-564.
[Dippe 2009b] Dippe, M.; Ulbrich-Hofmann, R. Spectrophotometric determination of phosphatidic acid via iron(III) complexation for assaying phospholipase D activity (2009), Anal. Biochem., 392, 169-173.
[Mander 2009] Mander, P.; Simkhada, J.R.; Cho, S.S.; Park, S.J.; Choi, H.S.; Lee, H.C.; Sohng, J.K.; Yoo, J.C. A novel Ca2+-dependent phospholipase D from Streptomyces tendae, possessing only hydrolytic activity (2009), Arch. Pharm. Res., 32, 1461-1467.
[Rappley 2009] Rappley, I.; Gitler, A.D.; Selvy, P.E.; LaVoie, M.J.; Levy, B.D.; Brown, H.A.; Lindquist, S.; Selkoe, D.J. Evidence that alpha-synuclein does not inhibit phospholipase D (2009), Biochemistry, 48, 1077-1083.
[Hamdi 2008] Hamdi, S.M.; Cariven, C.; Coronas, S.; Malet, N.; Chap, H.; Perret, B.; Salles, J.P.; Record, M. Potential role of phospholipase D2 in increasing interleukin-2 production by T-lymphocytes through activation of mitogen-activated protein kinases ERK1/ERK2 (2008), Biochim. Biophys. Acta, 1781, 263-269.
[Oda 2009] Oda, K.; Imura, M.; Ueda, Y.; Hosokawa, M.; Kobayashi, M.; Matsubara, J.; Sato, M.; Kumura, N.; Izumi, M.; Nakajima, S.; Sugio, T.; Baba, N. A combination of unnatural phosphatidyl acceptor and tandem electrospray ionization mass spectrometry for tracing phospholipase D activity (2009), Biosci. Biotechnol. Biochem., 73, 1233-1237.
[Buxmann 2010a] Buxmann, W.; Bindrich, U.; Heinz, V.; Knorr, D.; Franke, K. Influencing emulsifying properties of egg yolk by enzymatic modification by phospholipase D from Streptomyces chromofuscus Part 1: technological properties of incubated egg yolk (2010), Colloids Surf. B Biointerfaces, 76, 186-191.
[Buxmann 2010b] Buxmann, W.; Bindrich, U.; Strijowski, U.; Heinz, V.; Knorr, D.; Franke, K. Influencing emulsifying properties of egg yolk by enzymatic modification with phospholipase D. Part 2: structural changes of egg yolk due to incubation (2010), Colloids Surf. B Biointerfaces, 76, 192-198.
[Hong 2009a] Hong, Y.; Zhang, W.; Wang, X. Phospholipase D and phosphatidic acid signalling in plant response to drought and salinity (2009), Plant Cell Environ., 33, 627-635.
[Sun 2008] Sun, Y.; Fang, Y.; Yoon, M.S.; Zhang, C.; Roccio, M.; Zwartkruis, F.J.; Armstrong, M.; Brown, H.A.; Chen, J. Phospholipase D1 is an effector of Rheb in the mTOR pathway (2008), Proc. Natl. Acad. Sci. USA, 105, 8286-8291.
[Moreno-Perez 2010] Moreno-Perez, A.J.; Martinez-Force, E.; Garces, R.; Salas, J.J. Phospholipase Dalpha from sunflower (Helianthus annuus): cloning and functional characterization (2010), J. Plant Physiol., 167, 503-511.
[Tiwari 2011] Tiwari, K.; Paliyath, G. Cloning, expression and functional characterization of the C2 domain from tomato phospholipase Dalpha (2011), Plant Physiol. Biochem., 49, 18-32.
[Abdelkafi 2011] Abdelkafi, S.; Abousalham, A. Kinetic study of sunflower phospholipase Dalpha: Interactions with micellar substrate, detergents and metals (2011), Plant Physiol. Biochem., 49, 752-757.
[Nakazawa 2010] Nakazawa, Y.; Sagane, Y.; Kikuchi, T.; Uchino, M.; Nagai, T.; Sato, H.; Toeda, K.; Takano, K. Purification, biochemical characterization, and cloning of phospholipase D from Streptomyces racemochromogenes strain 10-3 (2010), Protein J., 29, 598-608.
[Chen 2013] Chen, S.; Xu, L.; Li, Y.; Hao, N.; Yan, M. Bioconversion of phosphatidylserine by phospholipase D from Streptomyces racemochromogenes in a microaqueous water-immiscible organic solvent (2013), Biosci. Biotechnol. Biochem., 77, 1939-1941.
[Damnjanovic 2014] Damnjanovic, J.; Nakano, H.; Iwasaki, Y. Deletion of a dynamic surface loop improves stability and changes kinetic behavior of phosphatidylinositol-synthesizing Streptomyces phospholipase D (2014), Biotechnol. Bioeng., 111, 674-682.
[Tanaka 2013] Tanaka, T.; Kida, T.; Imai, H.; Morishige, J.; Yamashita, R.; Matsuoka, H.; Uozumi, S.; Satouchi, K.; Nagano, M.; Tokumura, A. Identification of a sphingolipid-specific phospholipase D activity associated with the generation of phytoceramide-1-phosphate in cabbage leaves (2013), FEBS J., 280, 3797-3809.
[Spencer 2015] Spencer, C.; Brown, H.A. Biochemical characterization of a Pseudomonas aeruginosa phospholipase D (2015), Biochemistry, 54, 1208-1218 .
[Zhou 2018] Zhou, W.B.; Gong, J.S.; Hou, H.J.; Li, H.; Lu, Z.M.; Xu, H.Y.; Xu, Z.H.; Shi, J.S. Mining of a phospholipase D and its application in enzymatic preparation of phosphatidylserine (2018), Bioengineered, 9, 80-89 .
[Rahier 2016] Rahier, R.; Noiriel, A.; Abousalham, A. Functional characterization of the N-terminal C2 domain from Arabidopsis thaliana phospholipase Dalpha and Dbeta (2016), BioMed Res. Int., 2016, 2721719 .
[Mao 2017] Mao, X.; Liu, Q.; Qiu, Y.; Fan, X.; Han, Q.; Liu, Y.; Zhang, L.; Xue, C. Identification of a novel phospholipase D with high transphosphatidylation activity and its application in synthesis of phosphatidylserine and DHA-phosphatidylserine (2017), J. Biotechnol., 249, 51-58 .
[Li 2018] Li, B.; Duan, D.; Wang, J.; Li, H.; Zhang, X.; Zhao, B. Improving phospholipase D activity and selectivity by bio-imprinting-immobilization to produce phosphatidylglycerol (2018), J. Biotechnol., 281, 67-73 .
[Khatoon 2015] Khatoon, H.; Mansfeld, J.; Schierhorn, A.; Ulbrich-Hofmann, R. Purification, sequencing and characterization of phospholipase D from Indian mustard seeds (2015), Phytochemistry, 117, 65-75 .